Organism: Pseudomonas aeruginosa PAO1
Location: Cytoplasmic
General function: metabolic process
Specific function: hydrolase activity, acting on acid halide bonds, in C-halide compounds, hydrolase activity

Reactions:
S-2-Haloacids + Water => R-2-Hydroxyacids + Halide-Anions

Gene Ontology:
Function: hydrolase activity, acting on acid halide bonds, in C-halide compounds; hydrolase activity
Process: metabolic process

Protein: probable haloacid dehalogenase (PA0810)